Candidate Homo sapiens genes, from OCR of the figure and alias matching: JAG2, JAG1, ADAM10, NOTCH4, NOTCH2, NOTCH1, NOTCH3, FURIN, EGF, HDC

Caption: 1) Furin cleavage at S1 site can be inhibited. 2) Notch antibodies targeting Notch receptors 3) or ligands would target individual receptor pathway 4) Targeting the interaction of Notch receptor with ligand after receptor maturation abrogates the pathway activity 5) Cleavage by a disintegrin and metalloproteinase Adam10 at S2 site and 6) γ-secretase complex at S3 site can be inhibited to limit Notch signaling. 7) Interfering with NICD/CSL interaction using small peptides disrupts the canonical Notch pathway signaling. 8) Inhibition of endosomal Notch trafficking could potentially reduce Notch signaling activity regardless of ligand activity. The Notch receptor is comprised of a Notch extracellular domain (NECD) and Notch intracellular domain (NICD). EGFR: epidermal growth factor repeats; HD: heterodimerization domain; NRR: negative regulatory region; LNR: cysteine-rich LNR repeats; RAM: RAM domain; NLS: nuclear localization signals; ANK: ankyrin repeat domain; NCR: cysteine response region; TAD: transactivation domain; PEST: region rich in proline (P), glutamine (E), serine (S) and threonine (T) residues.
Paper: Targeting Notch to overcome radiation resistance. Sanaz Yahyanejad, et al. Oncotarget. 2016 Feb 16;7(7):7610-7628. PMC4884942, F1
Pathway figure: Targeting Notch to overcome radiation resistance
